Organism: Drosophila virilis (Fruit fly)

Member: Cytoplasmic tRNA 2-thiolation protein 2, gene GJ18095, UniProt B4M8J8
  Location: Cytoplasm
  Function: Plays a central role in 2-thiolation of mcm(5)S(2)U at tRNA wobble positions of tRNA(Lys), tRNA(Glu) and tRNA(Gln). May act by forming a heterodimer with NCS6/CTU1 that ligates sulfur from thiocarboxylated URM1 onto the uridine of tRNAs at wobble position.
  Evidence for the pathway: by sequence model
Member: Cytoplasmic tRNA 2-thiolation protein 1, gene GJ21203, UniProt B4LM02, EC 2.7.7.-
  Location: Cytoplasm
  Function: Plays a central role in 2-thiolation of mcm(5)S(2)U at tRNA wobble positions of tRNA(Lys), tRNA(Glu) and tRNA(Gln). Directly binds tRNAs and probably acts by catalyzing adenylation of tRNAs, an intermediate required for 2-thiolation. It is unclear whether it acts as a sulfurtransferase that transfers sulfur from thiocarboxylated URM1 onto the uridine of tRNAs at wobble position.
  Evidence for the pathway: by sequence model
Member: Adenylyltransferase and sulfurtransferase MOCS3, gene Uba4, UniProt B4LRB9, EC 2.7.7.80, 2.8.1.11
  [molybdopterin-synthase sulfur-carrier protein]-C-terminal Gly-Gly + ATP + H(+) = [molybdopterin-synthase sulfur-carrier protein]-C-terminal Gly-Gly-AMP + diphosphate [RHEA:43616]
  [molybdopterin-synthase sulfur-carrier protein]-C-terminal Gly-Gly-AMP + S-sulfanyl-L-cysteinyl-[cysteine desulfurase] + AH2 = [molybdopterin-synthase sulfur-carrier protein]-C-terminal-Gly-aminoethanethioate + L-cysteinyl-[cysteine desulfurase] + A + AMP + 2 H(+) [RHEA:48612]
  Cofactors: Zn(2+)
  Location: Cytoplasm, cytosol
  Function: Plays a central role in 2-thiolation of mcm(5)S(2)U at tRNA wobble positions of cytosolic tRNA(Lys), tRNA(Glu) and tRNA(Gln). Also essential during biosynthesis of the molybdenum cofactor. Acts by mediating the C-terminal thiocarboxylation of sulfur carriers URM1 and MOCS2A. Its N-terminus first activates URM1 and MOCS2A as acyl-adenylates (-COAMP), then the persulfide sulfur on the catalytic cysteine is transferred to URM1 and MOCS2A to form thiocarboxylation (-COSH) of their C-terminus. The reaction probably involves hydrogen sulfide that is generated from the persulfide intermediate and that acts as a nucleophile towards URM1 and MOCS2A. Subsequently, a transient disulfide bond is formed. Does not use thiosulfate as sulfur donor; NFS1 probably acting as a sulfur donor for thiocarboxylation reactions.
  Evidence for the pathway: by sequence model
Member: Ubiquitin-related modifier 1 homolog, gene Urm1, UniProt B4LE67
  Location: Cytoplasm
  Function: Acts as a sulfur carrier required for 2-thiolation of mcm(5)S(2)U at tRNA wobble positions of cytosolic tRNA(Lys), tRNA(Glu) and tRNA(Gln). Serves as sulfur donor in tRNA 2-thiolation reaction by being thiocarboxylated (-COSH) at its C-terminus by MOCS3. The sulfur is then transferred to tRNA to form 2-thiolation of mcm(5)S(2)U. Also acts as a ubiquitin-like protein (UBL) that is covalently conjugated via an isopeptide bond to lysine residues of target proteins such as Prx2/Jafrac1, Ciao1, Eip71CD and GILT1. The thiocarboxylated form serves as substrate for conjugation and oxidative stress specifically induces the formation of UBL-protein conjugates.
  Evidence for the pathway: by sequence model

Pathway: 5-methoxycarbonylmethyl-2-thiouridine-tRNA biosynthesis (trna modification) in Drosophila virilis (Fruit fly).
